Transport systems of one family in the Transporter Classification Database (α-Type Channels).

The α-helical pore-forming outer membrane nanomeric porin, Imp1227 or Ihomp1, of 85 aas and one TMS. The membrane protein Imp1227 is the main protein constituent of the unique outer sheath of the hyperthermophilic, chemolithoautotrophic archaeum Ignicoccus hospitalis. With its molecular mass of only 6.23 kDa, Imp1227 is found to be incorporated into the outer membrane to form large, stable complexes. When separated by SDS-PAGE, they exhibit apparent masses of about 150, 50, 45 and 35 kDa. Electron micrographs of negatively stained samples confirmed that isolated membranes are tightly packed with round complexes, about 7 nm in diameter, with a central, stain-filled 2 nm pore; a local two-dimensional crystalline arrangement in the form of small patches can be seen by tomographic reconstruction. Using secondary structure predictions and molecular modelling, an alpha-helical transmembrane domain is proposed; for the oligomer, a ring-shaped nonamer with a central 2 nm pore was a likely arrangement.
  Example: Imp1227 of Ignicoccus hospitalis (A8ABZ0) [Archaea]
  Substrates: molecule
  Protein: ihomp1 (A8ABZ0) - Major outer membrane protein 1 - Ignicoccus hospitalis (strain KIN4/I / DSM 18386 / JCM 14125) - 1 TMS - Cell inner membrane / Multi-pass membrane protein
  PMIDs: 19000309

Uncharacterized protein of 78 aas and 1 N-terminal TMS.
  Example: UP of Crenarchaeota archaeon
  Protein: NPA85277.1 - hypothetical protein GXO07_04640 - Crenarchaeota archaeon - 1 TMS

Transmembrane DUF4845 protein with 120 aas and one TMS.
  Example: Transmembrane protein of Acidovorax sp. KKS102 [Proteobacteria]
  Protein: K0I1V2 - Transmembrane protein - Acidovorax sp. KKS102 - 1 TMS

Uncharacterized protein of 129 aas and 1 TMS
  Example: UP of Congregibacter litoralis
  Protein: A4A3U6 - Uncharacterized protein - Congregibacter litoralis KT71 - 1 TMS

Uncharacterized protein of 130 aas and 1 TMS/
  Example: UP of Legionella pneumophila
  Protein: Q5ZUD4 - Transmembrane protein - Legionella pneumophila subsp. pneumophila (strain Philadelphia 1 / ATCC 33152 / DSM 7513) - 2 TMS

Uncharacterized DUF4845 domain-containing protein of 192 aas and 1 N-terminal TMS.
  Example: UP of Thiobacillus sp.
  Protein: MBN8771483.1 - DUF4845 domain-containing protein, partial - Thiobacillus sp. - 1 TMS

Uncharacterized DUF4845 domain-containing protein of 131 aas and 1 N-terminal TMS.
  Example: UP of Cupriavidus sp.
  Protein: NUO85484.1 - DUF4845 domain-containing protein - Cupriavidus sp. - 1 TMS

Uncharacterized DUF4845 domain-containing protein of 92 aas and possibly two TMSs, N- and C-terminal.
  Example: UP of Betaproteobacteria bacterium
  Protein: TDI73829.1 - DUF4845 domain-containing protein - Betaproteobacteria bacterium

Uncharacterized DUF4845 domain-containing protein of 122 aas and 2 TMSs, one N-terminal and possibly a second, near the C-terminus of the protein.
  Example: UP of Halobacteria archaeon
  Protein: NNJ94509.1 - DUF4845 domain-containing protein - Halobacteria archaeon - 2 TMS

Together, these records describe The Ignicoccus Outer Membrane α-helical Porin (I-OMP) Family (TC 1.A.63).